A lipid-related gene of Danio rerio (LIPID MAPS Proteome Database).

EC Number: 1.6.2.2
Catalytic Activity: NADH + 2 ferricytochrome b5 = NAD(+) + H(+) + 2 ferrocytochrome b5.
Cofactor: Name=FAD; Xref=ChEBI:CHEBI:57692; Evidence={ECO:0000250};
Function: NADH-cytochrome b5 reductases are involved in desaturation and elongation of fatty acids, cholesterol biosynthesis and drug metabolism. {ECO:0000250}.
Similarity: Belongs to the flavoprotein pyridine nucleotide cytochrome reductase family. {ECO:0000305}.
Similarity: Contains 1 FAD-binding FR-type domain. {ECO:0000255 PROSITE-ProRule:PRU00716}.
Subcellular Location: Membrane {ECO:0000305}; Single-pass membrane protein {ECO:0000305}.
KEGG pathways: Amino sugar and nucleotide sugar metabolism
GO function: cytochrome-b5 reductase activity, acting on NAD(P)H (IEA)
GO process: response to yeast (IDA); sterol biosynthetic process (IEA)
GO component: integral component of membrane (IEA)
Domains: Ferredoxin reductase-type FAD-binding domain; Flavoprotein pyridine nucleotide cytochrome reductase; NADH:cytochrome b5 reductase (CBR); Oxidoreductase FAD/NAD(P)-binding; Oxidoreductase, FAD-binding domain; Riboflavin synthase-like beta-barrel

Together, these records describe cyb5r2, cytochrome b5 reductase 2 (Danio rerio).